A KEGG BRITE hierarchy (part 6 of 11)

Nuclear receptors
      D11451 Clascoterone (USAN)
      D00327 Fluoxymesterone (JAN/USP/INN)
      D00408 Methyltestosterone (JP19/USP/INN)
      D00075 Testosterone (JAN/USP)
      D00957 Testosterone cypionate (USP)
      D00958 Testosterone enanthate (JP19/USP)
      D00959 Testosterone propionate (JP19/USP)
      D06085 Testosterone ketolaurate (USAN/INN)
      D06086 Testosterone phenylacetate (USAN)
      D06087 Testosterone undecanoate (USAN)
      D08573 Testosterone decanoate
      D08574 Testosterone phenylpropionate
      D04947 Mesterolone (USAN/INN)
      D07670 Chlormadinone (INN)
      D01299 Chlormadinone acetate (JP19/USAN)
      D07766 Cyproterone (INN)
      D01368 Cyproterone acetate (JAN/USAN)
      D00289 Danazol (JP19/USP/INN)
      D00586 Flutamide (JP19/USP/INN)
      D00965 Nilutamide (USAN/INN)
      D00961 Bicalutamide (JP19/USP/INN)
      D10218 Enzalutamide (JAN/USAN)
      D11040 Apalutamide (JAN/INN)
      D11045 Darolutamide (JAN/USAN/INN)
      D01329 Oxendolone (JAN/USAN/INN)
      D01533 Mestanolone (JAN/INN)
      D01534 Dromostanolone propionate (USAN)
      D03079 Benorterone (USAN/INN)
      D03144 Bolasterone (USAN/INN)
      D03145 Boldenone undecylenate (USAN)
      D03338 Calusterone (USAN/INN)
      D03515 Cioteronel (USAN/INN)
      D03551 Clometherone (USAN/INN)
      D03675 Delmadinone acetate (USAN)
      D05025 Mibolerone (USP/INN)
      D05174 Nisterime acetate (USAN)
      D05837 Silandrone (USAN/INN)
      D06191 Topterone (USAN/INN)
      D06211 Trenbolone acetate (USP)
      D06357 Zanoterone (USAN/INN)
      D07536 Boldenone (INN)
      D07783 Delmadinone (INN)
      D08196 Methandriol (INN)
      D08197 Methandriol dipropionate
      D08627 Trenbolone (INN)
      D10221 Enobosarm (USAN)
      D11105 Osaterone acetate (JAN)
      D11184 Ralaniten (USAN/INN)
      D11185 Ralaniten acetate (USAN)
      D12303 Deutenzalutamide (USAN)
      D12316 Bavdegalutamide (USAN)
      D12643 Masofaniten (USAN/INN)
      D12866 Gridegalutamide (USAN)
      D13046 Vosilasarm (USAN/INN)
      D13059 Luxdegalutamide (USAN/INN)
      D13211 Orevandrodeg (USAN)
      D13217 Dezandrodeg (USAN)

Protein kinases
Serine/threonine kinases
  AGC group
    PRKCA [HSA:5578] [KO:K02677]
      D05029 Midostaurin (JAN/USAN/INN)
      D02970 Aprinocarsen sodium (USAN)
      D11191 Tigilanol tiglate (USAN/INN)
    PRKCB [HSA:5579] [KO:K19662]
      D05029 Midostaurin (JAN/USAN/INN)
      D04014 Enzastaurin hydrochloride (JAN/USAN)
      D05784 Safingol (USAN/INN)
      D05785 Safingol hydrochloride (USAN)
      D11191 Tigilanol tiglate (USAN/INN)
      D11935 Enzastaurin (USAN/INN)
    PRKCG [HSA:5582] [KO:K19663]
      D05029 Midostaurin (JAN/USAN/INN)
      D11191 Tigilanol tiglate (USAN/INN)
    PRKCD [HSA:5580] [KO:K06068]
      D05784 Safingol (USAN/INN)
      D05785 Safingol hydrochloride (USAN)
      D09671 Sotrastaurin (USAN/INN)
      D09718 Sotrastaurin acetate (USAN)
      D10456 Delcasertib (USAN/INN)
      D10457 Delcasertib acetate (USAN)
    PRKCE [HSA:5581] [KO:K18050]
      D05784 Safingol (USAN/INN)
      D05785 Safingol hydrochloride (USAN)
      D09671 Sotrastaurin (USAN/INN)
      D09718 Sotrastaurin acetate (USAN)
    PRKCH [HSA:5583] [KO:K18051]
      D09671 Sotrastaurin (USAN/INN)
      D09718 Sotrastaurin acetate (USAN)
    PRKCQ [HSA:5588] [KO:K18052]
      D09671 Sotrastaurin (USAN/INN)
      D09718 Sotrastaurin acetate (USAN)
    AURK [HSA:6790 9212 6795] [KO:K11481 K11479 K11480]
      D08279 Tozasertib (USAN)
      D08344 Tozasertib lactate (USAN)
      D10423 Ilorasertib (USAN/INN)
    AURKA [HSA:6790] [KO:K11481]
      D10085 Alisertib (USAN)
      D10086 Alisertib sodium (USAN)
      D12545 Tinengotinib (USAN/INN)
    AURKB [HSA:9212] [KO:K11479]
      D12545 Tinengotinib (USAN/INN)
    AKT (PKB) [HSA:207 208 10000] [KO:K04456]
      D11371 Capivasertib (JAN/USAN)
      D06221 Triciribine phosphate (USAN)
      D10381 Afuresertib (USAN/INN)
      D10382 Afuresertib hydrochloride (USAN)
      D10641 Ipatasertib (USAN/INN)
      D10674 Uprosertib (USAN/INN)
      D11074 Ipatasertib hydrochloride (JAN)
      D11409 Miransertib (USAN/INN)
      D11508 Miransertib mesylate (USAN)
    DMPK [HSA:1760] [KO:K08788]
      D10907 Baliforsen (USAN/INN)
    ROCK [HSA:6093 9475] [KO:K04514 K17388]
      D07941 Fasudil (INN)
      D01840 Fasudil hydrochloride (JAN)
      D03115 Fasudil hydrochloride hydrate (JAN)
      D11030 Netarsudil (USAN/INN)
      D11031 Netarsudil mesylate (USAN)
      D13014 Ripasudil (USAN/INN)
      D10463 Ripasudil hydrochloride hydrate (JAN/USAN)
      D10737 Verosudil (USAN/INN)
      D10738 Verosudil hydrochloride (USAN)
    ROCK2 [HSA:9475] [KO:K17388]
      D11815 Belumosudil (USAN)
      D11816 Belumosudil mesylate (USAN)
  CAMK group
    CHEK1 [HSA:1111] [KO:K02216]
      D10397 Rabusertib (USAN/INN)
      D11206 Prexasertib (USAN/INN)
    AMPK (PRKAA) [HSA:5562 5563] [KO:K07198]
      D08351 Phenformin (BAN)
      D08352 Phenformin hydrochloride
      D04966 Metformin (USAN/INN)
      D00944 Metformin hydrochloride (JP19/USP)
      D00595 Buformin (USAN/INN)
      D02206 Buformin hydrochloride (JP19)
    MAPKAPK2 [HSA:9261] [KO:K04443]
      D12237 Zunsemetinib (USAN)
      D12560 Gamcemetinib (USAN)
    MKNK [HSA:8569 2872] [KO:K04372]
      D11452 Tomivosertib (USAN/INN)
      D11481 Tomivosertib hydrochloride (USAN)
      D11763 Merestinib (USAN/INN)
    PIM1 [HSA:5292] [KO:K04702]
      D13179 Nuvisertib (USAN/INN)
      D13180 Nuvisertib hydrochloride (USAN)
  CK1 group
    CSNK1A1 [HSA:1452] [KO:K08957]
      D13274 Relzasertideg (USAN)
    CSNK1E [HSA:1454] [KO:K08960]
      D11322 Umbralisib (USAN/INN)
      D11323 Umbralisib tosylate (USAN)
  CMGC group
    CDK1 [HSA:983] [KO:K02087]
      D02880 Alvocidib hydrochloride (USAN)
      D09604 Dinaciclib (USAN/INN)
      D09868 Alvocidib (USAN/INN)
      D11599 Zotiraciclib (USAN)
      D11600 Zotiraciclib citrate (USAN)
    CDK2 [HSA:1017] [KO:K02206]
      D02880 Alvocidib hydrochloride (USAN)
      D09604 Dinaciclib (USAN/INN)
      D09868 Alvocidib (USAN/INN)
      D11599 Zotiraciclib (USAN)
      D11600 Zotiraciclib citrate (USAN)
      D12601 Tegtociclib (USAN)
      D12946 Certociclib (USAN)
    CDK4/6 [HSA:1019 1021] [KO:K02089 K02091]
      D10372 Palbociclib (JAN/USAN)
      D10652 Palbociclib isethionate (USAN)
      D10883 Ribociclib (USAN/INN)
      D10979 Ribociclib succinate (USAN)
      D10688 Abemaciclib (JAN/USAN/INN)
      D11130 Trilaciclib (USAN/INN)
      D11987 Trilaciclib dihydrochloride
      D11455 Lerociclib (USAN)
      D12834 Atirmociclib (USAN)
    CDK4 [HSA:1019] [KO:K02089]
      D02880 Alvocidib hydrochloride (USAN)
      D09868 Alvocidib (USAN/INN)
    CDK6 [HSA:1021] [KO:K02091]
      D02880 Alvocidib hydrochloride (USAN)
      D09868 Alvocidib (USAN/INN)
    CDK7 [HSA:1022] [KO:K02202]
      D02880 Alvocidib hydrochloride (USAN)
      D09868 Alvocidib (USAN/INN)
      D11599 Zotiraciclib (USAN)
      D11600 Zotiraciclib citrate (USAN)
    CDK9 [HSA:1025] [KO:K02211]
      D09604 Dinaciclib (USAN/INN)
      D11599 Zotiraciclib (USAN)
      D11600 Zotiraciclib citrate (USAN)
      D12525 Enitociclib (USAN/INN)
      D12868 Istisociclib (USAN)
      D13188 Tambiciclib (USAN/INN)
    CDK5 [HSA:1020] [KO:K02090]
      D09604 Dinaciclib (USAN/INN)
    ERK [HSA:5594 5595] [KO:K04371]
      D11038 Ulixertinib (INN)
      D11285 Ravoxertinib (USAN/INN)
      D12059 Temuterkib (USAN)
      D12060 Temuterkib mesylate (USAN)
      D12865 Beroterkib (USAN)
      D12921 Tizaterkib (USAN/INN)
      D12922 Tizaterkib adipate (USAN)
      D12932 Bezisterim (USAN/INN)
    JNK [HSA:5599 5601 5602] [KO:K04440]
      D10168 Tanzisertib (USAN)
    P38 [HSA:1432 5600 5603 6300] [KO:K04441]
      D03736 Doramapimod (USAN/INN)
      D09602 Dilmapimod (USAN/INN)
      D09603 Dilmapimod tosylate (USAN)
      D09639 Losmapimod (USAN/INN)
      D10658 Ralimetinib (USAN/INN)
      D10659 Ralimetinib mesylate (USAN)
      D10959 Neflamapimod (USAN/INN)
    P38alpha (MAPK14) [HSA:1432] [KO:K04441]
      D08963 Pamapimod (INN/USAN)
      D09386 Talmapimod (USAN/INN)
    CLK2 [HSA:1196] [KO:K08823]
      D11588 Lorecivivint (USAN/INN)
    GSK3 [HSA:2931 2932] [KO:K08822 K03083]
      D12196 Laduviglusib (USAN)
    GSK3B [HSA:2932] [KO:K03083]
      D12304 Elraglusib (USAN)
    DYRK1A [HSA:1859] [KO:K08825]
      D11588 Lorecivivint (USAN/INN)
  STE group
    MAP2K (MEK) [HSA:5604 5605] [KO:K04368 K04369]
      D10175 Trametinib (USAN)
      D10176 Trametinib dimethyl sulfoxide (JAN/USAN)
      D10405 Cobimetinib (USAN/INN)
      D10615 Cobimetinib fumarate (USAN)
      D10604 Binimetinib (JAN/USAN/INN)
      D09666 Selumetinib (USAN/INN)
      D10024 Selumetinib sulfate (JAN/USAN)
      D11675 Mirdametinib (USAN)
      D13236 Tunlametinib (INN)
      D10426 Pimasertib (USAN/INN)
      D10486 Pimasertib hydrochloride (USAN)
      D12473 Zapnometinib (USAN/INN)
      D12515 Avutometinib (USAN/INN)
      D12534 Avutometinib potassium (USAN)
      D13039 Nedometinib (USAN/INN)
      D13097 Polfurmetinib (USAN)
      D13350 Atebimetinib (USAN/INN)
    MAP3K5 (ASK1) [HSA:4217] [KO:K04426]
      D10988 Selonsertib (JAN/USAN/INN)
    TNIK [HSA:23043] [KO:K08840]
      D13106 Rentosertib (USAN)
      D13107 Rentosertib acetate (USAN)
  TKL group
    BRAF [HSA:673] [KO:K04365]
      D10064 Dabrafenib (USAN)
      D08524 Sorafenib (USAN/INN)
      D06272 Sorafenib tosylate (USAN)
      D10138 Regorafenib (USAN/INN)
      D10137 Regorafenib hydrate (JAN)
      D11410 Lifirafenib (USAN/INN)
      D11411 Lifirafenib maleate (USAN)
      D12831 Naporafenib (USAN/INN)
      D12947 Claturafenib (USAN)
      D13132 Flezurafenib (USAN/INN)
      D13174 Mosperafenib (USAN/INN)
      D13204 Plixorafenib (USAN/INN)
    BRAF* [HSA_VAR:673v1] [HSA:673] [KO:K04365]
      D09996 Vemurafenib (JAN/USAN/INN)
      D10104 Dabrafenib mesylate (USAN)
      D11053 Encorafenib (JAN/USAN/INN)
    BRAF* [HSA_VAR:673v1 673v2] [HSA:673] [KO:K04365]
      D12291 Tovorafenib (JAN/USAN/INN)
    RAF1 [HSA:5894] [KO:K04366]
      D12291 Tovorafenib (JAN/USAN/INN)
      D08524 Sorafenib (USAN/INN)
      D06272 Sorafenib tosylate (USAN)
      D10138 Regorafenib (USAN/INN)
      D10137 Regorafenib hydrate (JAN)
      D12515 Avutometinib (USAN/INN)
      D12534 Avutometinib potassium (USAN)
      D12831 Naporafenib (USAN/INN)
      D13132 Flezurafenib (USAN/INN)
    IRAK4 [HSA:51135] [KO:K04733]
      D12167 Zimlovisertib (USAN)
      D12411 Emavusertib (USAN/INN)
      D12412 Emavusertib hydrochloride (USAN)
      D12532 Emavusertib mesylate (USAN)
      D12533 Emavusertib maleate (USAN)
      D12538 Emavusertib phosphate (USAN)
      D12539 emavusertib tosylate (USAN)
    RIPK1 [HSA:8737] [KO:K02861]
      D12352 Eclitasertib (USAN/INN)
      D12821 Flizasertib (USAN/INN)
      D12846 Ocadusertib (USAN)
      D12940 Oditrasertib (USAN/INN)
  Other
    NPR [HSA:4881 4882] [KO:K12323 K12324]
      D04051 Erythrityl tetranitrate (USAN)
      D02935 Anaritide acetate (USAN)
    NPR1 [HSA:4881] [KO:K12323]
      D05147 Nesiritide (USAN/INN)
      D05148 Nesiritide citrate (USAN)
      D03328 Carperitide (USAN/INN)
      D10063 Cenderitide (USAN)
      D13262 Vixticibart (USAN/INN)
    NPR2 [HSA:4882] [KO:K12324]
      D11190 Vosoritide (USAN/INN)
      D13294 Navepegritide (USAN/INN)
    CDC7 [HSA:8317] [KO:K02214]
      D12176 Simurosertib (USAN/INN)
      D13244 Monzosertib hydrochloride (JAN)
    IKBKB [HSA:3551] [KO:K07209]
      D04050 Ertiprotafib (USAN/INN)
    AAK1 [HSA:22848] [KO:K08853]
      D13080 Pilavapadin (USAN/INN)
      D13081 Pilavapadin phosphate (USAN)
    NEK7 [HSA:140609] [KO:K20876]
      D13076 Ofirnoflast (USAN/INN)
    PLK1 [HSA:5347] [KO:K06631]
      D10154 Rigosertib (USAN)
      D10155 Rigosertib sodium (JAN/USAN)
      D10182 Volasertib (USAN)
      D10183 Volasertib trihydrochloride (USAN)
      D11458 Onvansertib (USAN)
      D11459 Onvansertib fumarate (USAN)
    MTOR [HSA:2475] [KO:K07203]
      D06068 Temsirolimus (JAN/USAN/INN)
      D02714 Everolimus (JAN/USAN/INN)
      D08900 Ridaforolimus (JAN/USAN/INN)
      D00753 Sirolimus (JAN/USAN/INN)
      D06669 Zotarolimus (USAN/INN)
      D10076 Olcorolimus (USAN)
      D10543 Apitolisib (USAN/INN)
      D10552 Dactolisib (USAN/INN)
      D10616 Dactolisib tosylate (USAN)
      D10635 Gedatolisib (USAN/INN)
      D10718 Omipalisib (USAN/INN)
      D11440 Bimiralisib (USAN/INN)
      D11501 Samotolisib (USAN)
      D11663 Onatasertib (USAN)
      D11727 Voxtalisib (USAN/INN)
      D11869 Paxalisib (USAN/INN)
    PDK [HSA:5164 5165 5166] [KO:K00898]
      D05857 Sodium dichloroacetate (USAN)
    ATM [HSA:472] [KO:K04728]
      D13010 Lartesertib (USAN/INN)
    ATR [HSA:545] [KO:K06640]
      D11148 Berzosertib (USAN/INN)
      D11787 Ceralasertib (JAN/USAN/INN)
      D12321 Camonsertib (USAN)
      D12882 Tuvusertib (USAN/INN)
    PKMYT1 [HSA:9088] [KO:K06633]
      D12736 Lunresertib (USAN)
    WEE1 [HSA:7465] [KO:K06632]
      D11361 Adavosertib (USAN)
    BRD2 [HSA:6046] [KO:K08871]
      D12266 Pelabresib (USAN/INN)
      D10911 Birabresib (USAN/INN)
      D11131 Apabetalone (USAN/INN)
      D12006 Trotabresib (USAN)
      D13101 Repibresib (USAN)
      D13358 Zavabresib (USAN/INN)
    BRD3 [HSA:8019] [KO:K11721]
      D12266 Pelabresib (USAN/INN)
      D10911 Birabresib (USAN/INN)
      D11131 Apabetalone (USAN/INN)
      D12006 Trotabresib (USAN)
      D13101 Repibresib (USAN)
      D13358 Zavabresib (USAN/INN)
    BRD4 [HSA:23476] [KO:K11722]
      D12266 Pelabresib (USAN/INN)
      D10911 Birabresib (USAN/INN)
      D11131 Apabetalone (USAN/INN)
      D11326 Molibresib (USAN)
      D11347 Molibresib besylate (USAN)
      D11479 Mivebresib (USAN/INN)
      D12006 Trotabresib (USAN)
      D12710 Ezobresib (USAN)
      D13101 Repibresib (USAN)
      D13358 Zavabresib (USAN/INN)
    BRDT [HSA:676] [KO:K11724]
      D12266 Pelabresib (USAN/INN)
      D11131 Apabetalone (USAN/INN)
      D12006 Trotabresib (USAN)
      D13101 Repibresib (USAN)
      D13358 Zavabresib (USAN/INN)
    ULK1 [HSA:8408] [KO:K21357]
      D13122 Inlexisertib (USAN/INN)
    ULK2 [HSA:9706] [KO:K08269]
      D13122 Inlexisertib (USAN/INN)
Receptor serine/threonine kinases (RSTK)
  TGFBR1 family
    ACVR1 (ALK2) [HSA:90] [KO:K04675]
      D10889 Momelotinib hydrochloride hydrate (JAN)
      D12547 Zilurgisertib (USAN/INN)
      D12548 Zilurgisertib fumarate (USAN)
      D12711 Fidrisertib (USAN/INN)
    ACVRL1 [HSA:94] [KO:K13594]
      D10106 Dalantercept (USAN)
      D11709 Ascrinvacumab (USAN/INN)
    TGFBR1 [HSA:7046] [KO:K04674]
      D10437 Galunisertib (USAN/INN)
      D13315 Ontunisertib (USAN/INN)
  TGFBR2 family
    ACVR2A [HSA:92] [KO:K04670]
      D09670 Sotatercept (USAN/INN)
      D10620 Bimagrumab (JAN/USAN/INN)
      D12891 Elritercept (USAN/INN)
    ACVR2B [HSA:93] [KO:K13596]
      D11701 Luspatercept (USAN/INN)
      D10620 Bimagrumab (JAN/USAN/INN)
      D12999 Cibotercept (USAN/INN)
    BMPR2 [HSA:659] [KO:K04671]
      D03779 Dibotermin alfa (USAN/INN)
    TGFBR2 [HSA:7048] [KO:K04388]
      D11893 Bintrafusp alfa (USAN/INN)
      D12768 Ficerafusp alfa (USAN)
Receptor tyrosine kinases (RTK)
  EGFR family
    EGFR [HSA:1956] [KO:K04361]
      D07907 Erlotinib (INN)
      D09724 Afatinib (USAN/INN)
      D10858 Rociletinib (USAN/INN)
      D10859 Olmutinib (USAN/INN)
      D11115 Olmutinib hydrochloride (USAN)
      D09883 Dacomitinib (INN)
      D11251 Icotinib
      D12001 Mobocertinib (USAN/INN)
      D08108 Lapatinib (INN)
      D04024 Lapatinib ditosylate (USAN)
      D08950 Neratinib (USAN/INN)
      D10898 Neratinib maleate
      D13235 Mifanertinib (INN)
      D13098 Sevabertinib (USAN)
      D13116 Sevabertinib hydrate (JAN)
      D06407 Vandetanib (JAN/USAN/INN)
      D03455 Cetuximab (USAN/INN)
      D05350 Panitumumab (USAN/INN)
      D10018 Necitumumab (USAN/INN)
      D04862 Masoprocol (USAN/INN)
      D03350 Canertinib dihydrochloride (USAN)
      D05399 Pelitinib (USAN/INN)
      D09660 Rindopepimut (USAN)
      D09689 Varlitinib (USAN/INN)
      D09690 Varlitinib tosylate (USAN)
      D10031 Zalutumumab (USAN/INN)
      D10439 Imgatuzumab (USAN/INN)
      D10886 Naquotinib mesylate (USAN)
      D10958 Naquotinib (USAN/INN)
      D11125 Modotuximab (USAN/INN)
      D11368 Mavelertinib (USAN/INN)
      D11410 Lifirafenib (USAN/INN)
      D11411 Lifirafenib maleate (USAN)
      D11430 Nazartinib (USAN/INN)
      D11434 Nazartinib mesylate (USAN)
      D11750 Duligotuzumab (USAN)
      D11772 Tesevatinib (USAN/INN)
      D11773 Tesevatinib tosylate (USAN)
      D11803 Cetuximab sarotalocan (USAN/INN)
      D11805 Cetuximab sarotalocan sodium (genetical recombination) (JAN)
      D11872 Serclutamab (USAN/INN)
      D11874 Serclutamab talirine (USAN/INN)
      D12229 Poziotinib (USAN/INN)
      D12230 Poziotinib hydrochloride (USAN)
      D12416 Petosemtamab (USAN/INN)
      D12457 Tuxobertinib (USAN/INN)
      D12709 Marlotamig (USAN)
      D12768 Ficerafusp alfa (USAN)
      D12809 Bafisontamab (USAN/INN)
      D13052 Izalontamab (USAN/INN)
      D13053 Izalontamab brengitecan (USAN/INN)
      D13066 Tilatamig (USAN/INN)
      D13067 Tilatamig samrotecan (USAN/INN)
      D13156 Pamvatamig (USAN/INN)
    EGFR* [HSA_VAR:1956v2] [HSA:1956] [KO:K04361]
      D01977 Gefitinib (JP19/USAN/INN)
      D04023 Erlotinib hydrochloride (JAN/USAN)
      D09733 Afatinib dimaleate (USAN)
      D10766 Osimertinib mesylate (USAN)
      D10514 Dacomitinib (USAN)
      D11980 Lazertinib (USAN/INN)
      D12245 Lazertinib mesylate (USAN)
      D11969 Mobocertinib succinate (JAN)
      D12258 Aumolertinib (USAN/INN)
      D12259 Aumolertinib mesylate (USAN)
      D12956 Firmonertinib (USAN/INN)
      D12957 Firmonertinib mesylate (USAN)
      D11894 Amivantamab (USAN/INN)
      D13229 Amivantamab (genetical recombination) and vorhyaluronidase alfa (genetical recombination)
      D12506 Sunvozertinib (USAN/INN)
      D12730 Tigozertinib (USAN)
      D12859 Pebezertinib (USAN)
      D13062 Zipalertinib (JAN/USAN/INN)
      D13300 Silevertinib (USAN/INN)
    ERBB2 (HER2, CD340) [HSA:2064] [KO:K05083]
      D09724 Afatinib (USAN/INN)
      D09733 Afatinib dimaleate (USAN)
      D09883 Dacomitinib (INN)
      D10514 Dacomitinib (USAN)
      D08108 Lapatinib (INN)
      D08950 Neratinib (USAN/INN)
      D12879 Zongertinib (JAN/USAN/INN)
      D11375 Trastuzumab duocarmazine (USAN/INN)
      D12011 Zanidatamab (USAN/INN)
      D03350 Canertinib dihydrochloride (USAN)
      D04025 Mubritinib (USAN/INN)
      D06610 Lapuleucel-T (USAN)
      D09689 Varlitinib (USAN/INN)
      D09690 Varlitinib tosylate (USAN)
      D10344 Nelipepimut-S (USAN)
      D11772 Tesevatinib (USAN/INN)
      D11773 Tesevatinib tosylate (USAN)
      D11991 Zenocutuzumab (USAN/INN)
      D12229 Poziotinib (USAN/INN)
      D12230 Poziotinib hydrochloride (USAN)
      D12236 Runimotamab (USAN/INN)
      D12457 Tuxobertinib (USAN/INN)
      D12583 Anvatabart opadotin (USAN/INN)
      D12584 Anvatabart pactil (USAN/INN)
      D12978 Trastuzumab pamirtecan (USAN)
      D12988 Disitamab (USAN/INN)
      D12989 Disitamab vedotin (USAN/INN)
    ERBB2* (HER2, CD340) [HSA_VAR:2064v1] [HSA:2064] [KO:K05083]
      D04024 Lapatinib ditosylate (USAN)
      D11141 Tucatinib (USAN/INN)
      D12442 Tucatinib ethanolate (JAN)
      D03257 Trastuzumab (USAN/INN)
      D11529 Trastuzumab deruxtecan (USAN/INN)
      D10446 Margetuximab (USAN/INN)
    ERBB2* (HER2, CD340) [HSA_VAR:2064v1 2064v2] [HSA:2064] [KO:K05083]
      D13116 Sevabertinib hydrate (JAN)
    ERBB2* (HER2, CD340) [HSA_VAR:2064v1 2064v3] [HSA:2064] [KO:K05083]
      D10898 Neratinib maleate
      D05446 Pertuzumab (USAN/INN)
      D09980 Trastuzumab emtansine (USAN/INN)
    ERBB3 (HER3) [HSA:2065] [KO:K05084]
      D11141 Tucatinib (USAN/INN)
      D12442 Tucatinib ethanolate (JAN)
      D12184 Patritumab deruxtecan (USAN/INN)
      D03350 Canertinib dihydrochloride (USAN)
      D10943 Istiratumab (USAN/INN)
      D11239 Lumretuzumab (USAN/INN)
      D11750 Duligotuzumab (USAN)
      D11777 Seribantumab (USAN/INN)
      D11991 Zenocutuzumab (USAN/INN)
      D12185 Patritumab (USAN/INN)
      D13052 Izalontamab (USAN/INN)
      D13053 Izalontamab brengitecan (USAN/INN)
    ERBB4 (HER4) [HSA:2066] [KO:K05085]
      D09724 Afatinib (USAN/INN)
      D09733 Afatinib dimaleate (USAN)
      D09883 Dacomitinib (INN)
      D10514 Dacomitinib (USAN)
      D08950 Neratinib (USAN/INN)
      D10898 Neratinib maleate
      D03350 Canertinib dihydrochloride (USAN)
      D09689 Varlitinib (USAN/INN)
      D09690 Varlitinib tosylate (USAN)
  INSR family
    INSR (CD220) [HSA:3643] [KO:K04527]
      D03230 Insulin human (USP/INN)
      D04548 Insulin, neutral (USAN)
      D04477 Insulin lispro (USP/INN)
      D04475 Insulin aspart (USP/INN)
      D04540 Insulin glulisine (USAN/INN)
      D03250 Insulin glargine (USAN/INN)
      D04539 Insulin detemir (USAN/INN)
      D09727 Insulin degludec (USAN/INN)
      D12358 Insulin icodec (USAN/INN)
      D11034 Insulin glargine and lixisenatide
      D11567 Insulin degludec and liraglutide
      D13245 Insulin icodec (genetical recombination) and semaglutide (genetical recombination)
      D13242 Verenafusp alfa (INN)
      D00085 Insulin (JAN/USP)
      D04541 Insulin human, isophane (USP)
      D04542 Insulin human zinc (USP)
      D04543 Insulin human zinc, extended (USP)
      D04544 Insulin I 125 (USAN)
      D04545 Insulin I 131 (USAN)
      D04546 Insulin, dalanated (USAN)
      D04547 Insulin, isophane (USP)
      D04549 Insulin zinc, extended (USP)
      D04550 Insulin zinc, prompt (USP)
      D04551 Insulin zinc (USP)
      D05622 Proinsulin human (USAN)
      D08080 Insulin injection, biphasic isophane (BAN)
      D10473 Insulin peglispro (USAN/INN)
      D12912 Ersodetug (USAN/INN)
      D13028 Insulin efsitora alfa (INN)
    IGF1R (CD221) [HSA:3480] [KO:K05087]
      D03297 Mecasermin (USAN/INN)
      D04870 Mecasermin rinfabate (USAN/INN)
      D08620 Toremifene (INN)
      D09680 Teprotumumab (USAN/INN)
      D04491 Ibutamoren mesylate (USAN)
      D09328 Cixutumumab (USAN)
      D09345 Figitumumab (USAN)
      D09746 Dalotuzumab (USAN)
      D09908 Ganitumab (USAN/INN)
      D09925 Linsitinib (USAN/INN)
      D10056 Robatumumab (USAN/INN)
      D10943 Istiratumab (USAN/INN)
      D12952 Veligrotug (USAN/INN)
      D13276 Elegrobart (USAN/INN)
    ROS1 [HSA:6098] [KO:K05088]
      D11012 Lorlatinib (JAN/USAN/INN)
      D12363 Taletrectinib (USAN/INN)
      D12364 Taletrectinib adipate (JAN/USAN)
      D12899 Zidesamtinib (USAN/INN)
    ROS1* [HSA_VAR:6098v1] [HSA:6098] [KO:K05088]
      D09731 Crizotinib (JAN/USAN/INN)
      D10926 Entrectinib (JAN/USAN/INN)
      D11454 Repotrectinib (JAN/USAN)
  PDGFR family
    PDGFR [HSA:5156 5159] [KO:K04363 K05089]
      D08953 Nilotinib (USAN/INN)
      D06413 Nilotinib hydrochloride hydrate (JAN)
      D12444 Nilotinib hydrochloride dihydrate (JAN)
      D12854 Nilotinib laurylsulfate (USAN)
      D13008 Nilotinib D-tartrate (USAN)
      D13308 Nilotinib butanedisulfonate (USAN)
      D08552 Sunitinib (INN)
      D06402 Sunitinib malate (JAN/USAN)
      D05380 Pazopanib hydrochloride (JAN/USAN)
      D10481 Nintedanib (USAN/INN)
      D10396 Nintedanib esylate (USAN)
      D05029 Midostaurin (JAN/USAN/INN)
      D11140 Sitravatinib (USAN/INN)
      D11541 Sitravatinib malate (USAN)
      D06678 Motesanib (USAN)
      D08503 Toceranib (USAN)
      D08544 Toceranib phosphate (USAN)
      D09635 Linifanib (USAN/INN)
      D10102 Crenolanib (USAN)
      D10103 Crenolanib besylate (USAN)
      D10423 Ilorasertib (USAN/INN)
      D12002 Seralutinib (USAN/INN)
      D12526 Catequentinib (USAN/INN)
      D12537 Catequentinib hydrochloride (USAN)
    PDGFRA [HSA:5156] [KO:K04363]
      D11353 Ripretinib (JAN/USAN)
      D09939 Olaratumab (USAN/INN)
      D08947 Motesanib diphosphate (USAN)
      D10411 Tovetumab (USAN/INN)
      D13058 Migaldendranib (USAN/INN)
    PDGFRA* [HSA_VAR:5156v2] [HSA:5156] [KO:K04363]
      D11279 Avapritinib (USAN/INN)
    FIP1L1-PDGFRA [HSA:5156] [KO:K04363]
      D08066 Imatinib (INN)
      D01441 Imatinib mesylate (USAN)
    PDGFRB [HSA:5159] [KO:K05089]
      D03065 Becaplermin (USAN/INN)
      D03658 Dasatinib (JAN/INN)
      D06414 Dasatinib (USAN)
      D12609 Dasatinib laurylsulfate (USAN)
      D10190 Tivozanib hydrochloride (USAN)
      D08524 Sorafenib (USAN/INN)
      D06272 Sorafenib tosylate (USAN)
      D10138 Regorafenib (USAN/INN)
      D10137 Regorafenib hydrate (JAN)
      D06005 Tandutinib (USAN/INN)
      D06285 Vatalanib (USAN/INN)
      D08907 Dovitinib lactate (USAN)
      D08947 Motesanib diphosphate (USAN)
      D13058 Migaldendranib (USAN/INN)
    KIT (CD117) [HSA:3815] [KO:K05091]
      D08066 Imatinib (INN)
      D01441 Imatinib mesylate (USAN)
      D03658 Dasatinib (JAN/INN)
      D06414 Dasatinib (USAN)
      D12609 Dasatinib laurylsulfate (USAN)
      D08953 Nilotinib (USAN/INN)
      D06413 Nilotinib hydrochloride hydrate (JAN)
      D12444 Nilotinib hydrochloride dihydrate (JAN)
      D12854 Nilotinib laurylsulfate (USAN)
      D13008 Nilotinib D-tartrate (USAN)
      D13308 Nilotinib butanedisulfonate (USAN)
      D10190 Tivozanib hydrochloride (USAN)
      D08552 Sunitinib (INN)
      D06402 Sunitinib malate (JAN/USAN)
      D08524 Sorafenib (USAN/INN)
      D06272 Sorafenib tosylate (USAN)
      D05380 Pazopanib hydrochloride (JAN/USAN)
      D10138 Regorafenib (USAN/INN)
      D10137 Regorafenib hydrate (JAN)
      D10229 Masitinib (INN)
      D05029 Midostaurin (JAN/USAN/INN)
      D11270 Pexidartinib (USAN/INN)
      D11271 Pexidartinib hydrochloride (JAN/USAN)
      D11353 Ripretinib (JAN/USAN)
      D02937 Ancestim (USAN/INN)
      D05819 Semaxanib (USAN/INN)
      D06005 Tandutinib (USAN/INN)
      D06285 Vatalanib (USAN/INN)
      D06678 Motesanib (USAN)
      D08503 Toceranib (USAN)
      D08544 Toceranib phosphate (USAN)
      D08907 Dovitinib lactate (USAN)
      D08947 Motesanib diphosphate (USAN)
      D09864 Amuvatinib (USAN/INN)
      D09865 Amuvatinib hydrochloride (USAN)
      D12175 Olverembatinib (USAN/INN)
      D12409 Barzolvolimab (USAN/INN)
      D12450 Elenestinib (USAN)
      D12526 Catequentinib (USAN/INN)
      D12537 Catequentinib hydrochloride (USAN)
      D12540 Briquilimab (USAN/INN)
      D13058 Migaldendranib (USAN/INN)
    KIT* (CD117) [HSA_VAR:3815v1] [HSA:3815] [KO:K05091]
      D11279 Avapritinib (USAN/INN)
      D12476 Tuspetinib (USAN/INN)
      D12600 Bezuclastinib (USAN/INN)
    FLT3 (CD135) [HSA:2322] [KO:K05092]
      D11768 Pacritinib (USAN/INN)
      D08552 Sunitinib (INN)
      D06402 Sunitinib malate (JAN/USAN)
      D08524 Sorafenib (USAN/INN)
      D06272 Sorafenib tosylate (USAN)
      D09955 Quizartinib (USAN/INN)
      D10709 Gilteritinib (USAN/INN)
      D04696 Lestaurtinib (USAN/INN)
      D05819 Semaxanib (USAN/INN)
      D06005 Tandutinib (USAN/INN)
      D08279 Tozasertib (USAN)
      D08344 Tozasertib lactate (USAN)
      D08907 Dovitinib lactate (USAN)
      D10102 Crenolanib (USAN)
      D10103 Crenolanib besylate (USAN)
      D11599 Zotiraciclib (USAN)
      D11600 Zotiraciclib citrate (USAN)
      D12476 Tuspetinib (USAN/INN)
      D12641 Emirodatamab (USAN/INN)
    FLT3* (CD135) [HSA_VAR:2322v1 2322v2] [HSA:2322] [KO:K05092]
      D05029 Midostaurin (JAN/USAN/INN)
      D10800 Gilteritinib fumarate (JAN/USAN)
    FLT3* (CD135) [HSA_VAR:2322v2] [HSA:2322] [KO:K05092]
      D09956 Quizartinib dihydrochloride (USAN)
      D11270 Pexidartinib (USAN/INN)
      D11271 Pexidartinib hydrochloride (JAN/USAN)
  FGFR family
    FGFR [HSA:2260 2263 2261 2264] [KO:K04362 K05093 K05094 K05095]
      D09919 Lenvatinib (USAN/INN)
      D09920 Lenvatinib mesylate (USAN)
      D05716 Repifermin (USAN/INN)
      D11461 Derazantinib hydrochloride (USAN)
      D12526 Catequentinib (USAN/INN)
      D12537 Catequentinib hydrochloride (USAN)
    FGFR1 (CD331) [HSA:2260] [KO:K04362]
      D11417 Pemigatinib (JAN/USAN/INN)
      D11589 Infigratinib (USAN/INN)
      D11611 Infigratinib phosphate (USAN)
      D10138 Regorafenib (USAN/INN)
      D10137 Regorafenib hydrate (JAN)
      D10481 Nintedanib (USAN/INN)
      D10396 Nintedanib esylate (USAN)
      D11885 Surufatinib (USAN/INN)
      D08878 Brivanib alaninate (JAN/USAN/INN)
      D09589 Brivanib (USAN)
      D11762 Lucitanib (USAN/INN)
      D12404 Tasurgratinib (INN)
      D12405 Tasurgratinib succinate (JAN)
      D12490 Fazpilodemab (USAN/INN)
      D12545 Tinengotinib (USAN/INN)
    FGFR2 (CD332) [HSA:2263] [KO:K05093]
      D11589 Infigratinib (USAN/INN)
      D10481 Nintedanib (USAN/INN)
      D10396 Nintedanib esylate (USAN)
      D13029 Bemarituzumab (USAN/INN)
      D05338 Palifermin (USAN/INN)
      D11762 Lucitanib (USAN/INN)
      D12404 Tasurgratinib (INN)
      D12455 Lirafugratinib (USAN)
      D12456 Lirafugratinib hydrochloride (USAN)
      D12545 Tinengotinib (USAN/INN)
    FGFR2* (CD332) [HSA_VAR:2263v2] [HSA:2263] [KO:K05093]
      D10927 Erdafitinib (JAN/USAN/INN)
      D11417 Pemigatinib (JAN/USAN/INN)
      D11725 Futibatinib (JAN/USAN/INN)
      D12405 Tasurgratinib succinate (JAN)
    FGFR2* (CD332) [HSA_VAR:2263v2 2263v1] [HSA:2263] [KO:K05093]
      D11611 Infigratinib phosphate (USAN)
    FGFR3 (CD333) [HSA:2261] [KO:K05094]
      D11417 Pemigatinib (JAN/USAN/INN)
      D11589 Infigratinib (USAN/INN)
      D11611 Infigratinib phosphate (USAN)
      D10481 Nintedanib (USAN/INN)
      D10396 Nintedanib esylate (USAN)
      D08907 Dovitinib lactate (USAN)
      D11445 Vofatamab (USAN)
      D12284 Recifercept (USAN/INN)
      D12404 Tasurgratinib (INN)
      D12405 Tasurgratinib succinate (JAN)
      D12545 Tinengotinib (USAN/INN)
      D13203 Vepugratinib (USAN)
    FGFR3* (CD333) [HSA_VAR:2261v2] [HSA:2261] [KO:K05094]
      D10927 Erdafitinib (JAN/USAN/INN)
    FGFR4 [HSA:2264] [KO:K05095]
      D11737 Fisogatinib (USAN/INN)
  VEGFR family
    VEGFR1 (FLT1) [HSA:2321] [KO:K05096]
      D03218 Axitinib (JAN/USAN)
      D08881 Cediranib (USAN/INN)
      D08883 Cediranib maleate (JAN/USAN)
      D09683 Tivozanib (USAN/INN)
      D10190 Tivozanib hydrochloride (USAN)
      D11977 Fruquintinib (JAN/USAN)
      D08552 Sunitinib (INN)
      D06402 Sunitinib malate (JAN/USAN)
      D05380 Pazopanib hydrochloride (JAN/USAN)
      D10138 Regorafenib (USAN/INN)
      D10137 Regorafenib hydrate (JAN)
      D09919 Lenvatinib (USAN/INN)
      D09920 Lenvatinib mesylate (USAN)
      D10481 Nintedanib (USAN/INN)
      D10396 Nintedanib esylate (USAN)
      D11713 Selpercatinib (JAN/USAN/INN)
      D11885 Surufatinib (USAN/INN)
      D11140 Sitravatinib (USAN/INN)
      D11541 Sitravatinib malate (USAN)
      D06285 Vatalanib (USAN/INN)
      D06678 Motesanib (USAN)
      D08907 Dovitinib lactate (USAN)
      D08947 Motesanib diphosphate (USAN)
      D09635 Linifanib (USAN/INN)
      D09926 Icrucumab (USAN/INN)
      D10423 Ilorasertib (USAN/INN)
      D11762 Lucitanib (USAN/INN)
      D12526 Catequentinib (USAN/INN)
      D12537 Catequentinib hydrochloride (USAN)
      D12545 Tinengotinib (USAN/INN)
      D13058 Migaldendranib (USAN/INN)
    VEGFR2 (KDR) [HSA:3791] [KO:K05098]
      D03218 Axitinib (JAN/USAN)
      D08881 Cediranib (USAN/INN)
      D08883 Cediranib maleate (JAN/USAN)
      D09683 Tivozanib (USAN/INN)
      D10190 Tivozanib hydrochloride (USAN)
      D11977 Fruquintinib (JAN/USAN)
      D11288 Rivoceranib (USAN/INN)
      D11289 Rivoceranib mesylate (USAN)
      D08552 Sunitinib (INN)
      D06402 Sunitinib malate (JAN/USAN)
      D08524 Sorafenib (USAN/INN)
      D06272 Sorafenib tosylate (USAN)
      D05380 Pazopanib hydrochloride (JAN/USAN)
      D06407 Vandetanib (JAN/USAN/INN)
      D10138 Regorafenib (USAN/INN)
      D10137 Regorafenib hydrate (JAN)
      D10062 Cabozantinib (USAN)
      D10095 Cabozantinib s-malate (USAN)
      D13256 Cabozantinib laurylsulfate (USAN)
      D09919 Lenvatinib (USAN/INN)
      D09920 Lenvatinib mesylate (USAN)
      D10481 Nintedanib (USAN/INN)
      D10396 Nintedanib esylate (USAN)
      D05029 Midostaurin (JAN/USAN/INN)
      D11885 Surufatinib (USAN/INN)
      D11140 Sitravatinib (USAN/INN)
      D11541 Sitravatinib malate (USAN)
      D09371 Ramucirumab (USAN)
      D05819 Semaxanib (USAN/INN)
      D06285 Vatalanib (USAN/INN)
      D06678 Motesanib (USAN)
      D08503 Toceranib (USAN)
      D08544 Toceranib phosphate (USAN)
      D08878 Brivanib alaninate (JAN/USAN/INN)
      D08907 Dovitinib lactate (USAN)
      D08947 Motesanib diphosphate (USAN)
      D09589 Brivanib (USAN)
      D09618 Foretinib (USAN/INN)
      D09635 Linifanib (USAN/INN)
      D09945 Pegdinetanib (USAN/INN)
      D10224 Golvatinib (USAN)
      D10465 Golvatinib tartrate (USAN)
      D10862 Altiratinib (USAN)
      D11762 Lucitanib (USAN/INN)
      D11772 Tesevatinib (USAN/INN)
      D11773 Tesevatinib tosylate (USAN)
      D12526 Catequentinib (USAN/INN)
      D12537 Catequentinib hydrochloride (USAN)
      D12545 Tinengotinib (USAN/INN)
      D12650 Zanzalintinib (USAN/INN)
      D12651 Zanzalintinib fumarate (USAN)
      D13058 Migaldendranib (USAN/INN)
    VEGFR3 (FLT4) [HSA:2324] [KO:K05097]
      D03218 Axitinib (JAN/USAN)
      D08881 Cediranib (USAN/INN)
      D08883 Cediranib maleate (JAN/USAN)
      D09683 Tivozanib (USAN/INN)
      D10190 Tivozanib hydrochloride (USAN)
      D11977 Fruquintinib (JAN/USAN)
      D08552 Sunitinib (INN)
      D06402 Sunitinib malate (JAN/USAN)
      D08524 Sorafenib (USAN/INN)
      D06272 Sorafenib tosylate (USAN)
      D05380 Pazopanib hydrochloride (JAN/USAN)
      D10138 Regorafenib (USAN/INN)
      D10137 Regorafenib hydrate (JAN)
      D09919 Lenvatinib (USAN/INN)
      D09920 Lenvatinib mesylate (USAN)
      D10481 Nintedanib (USAN/INN)
      D10396 Nintedanib esylate (USAN)
      D11713 Selpercatinib (JAN/USAN/INN)
      D11885 Surufatinib (USAN/INN)
      D11140 Sitravatinib (USAN/INN)
      D11541 Sitravatinib malate (USAN)
      D06285 Vatalanib (USAN/INN)
      D06678 Motesanib (USAN)
      D08907 Dovitinib lactate (USAN)
      D08947 Motesanib diphosphate (USAN)
      D09635 Linifanib (USAN/INN)
      D11762 Lucitanib (USAN/INN)
      D11772 Tesevatinib (USAN/INN)
      D11773 Tesevatinib tosylate (USAN)
      D12526 Catequentinib (USAN/INN)
      D12537 Catequentinib hydrochloride (USAN)
      D12545 Tinengotinib (USAN/INN)
      D12635 Sozinibercept (USAN/INN)
  MET family
    MET [HSA:4233] [KO:K05099]
      D10696 Capmatinib (USAN/INN)
      D11717 Tepotinib (USAN/INN)
      D11139 Savolitinib (JAN/USAN/INN)
      D10062 Cabozantinib (USAN)
      D10095 Cabozantinib s-malate (USAN)
      D13256 Cabozantinib laurylsulfate (USAN)
      D11140 Sitravatinib (USAN/INN)
      D11541 Sitravatinib malate (USAN)
      D11894 Amivantamab (USAN/INN)
      D13229 Amivantamab (genetical recombination) and vorhyaluronidase alfa (genetical recombination)
      D09618 Foretinib (USAN/INN)
      D09864 Amuvatinib (USAN/INN)
      D09865 Amuvatinib hydrochloride (USAN)
      D09941 Onartuzumab (USAN/INN)
      D10173 Tivantinib (JAN/USAN/INN)
      D10224 Golvatinib (USAN)
      D10465 Golvatinib tartrate (USAN)
      D10862 Altiratinib (USAN)
      D11136 Glesatinib (USAN/INN)
      D11307 Telisotuzumab (USAN)
      D11763 Merestinib (USAN/INN)
      D12287 Terevalefim (USAN/INN)
      D12392 Fosgonimeton (USAN/INN)
      D12393 Fosgonimeton sodium (USAN)
      D12424 Davutamig (USAN)
      D12557 Elzovantinib (USAN/INN)
      D12650 Zanzalintinib (USAN/INN)
      D12651 Zanzalintinib fumarate (USAN)
      D12809 Bafisontamab (USAN/INN)
      D13066 Tilatamig (USAN/INN)
      D13067 Tilatamig samrotecan (USAN/INN)
      D13156 Pamvatamig (USAN/INN)
    MET* [HSA_VAR:4233v2] [HSA:4233] [KO:K05099]
      D11344 Telisotuzumab vedotin (USAN)
    MET* [HSA_VAR:4233v4] [HSA:4233] [KO:K05099]
      D10891 Capmatinib hydrochloride (USAN)
      D11073 Tepotinib hydrochloride (USAN)

This hierarchy is Target-based Classification of Drugs.
KEGG BRITE hierarchy br08310
